Relations of Homo sapiens NR1H4 in PhosphoSitePlus, through Pathway Commons

NR1H4 has its phosphorylation controlled by PRKCA [PMID 18755856, 27571290]; PRKCZ [PMID 18668687]; SRC [PMID 29968724].